Organism: Burkholderia
Source: RegPrecise 3
Regulator type: Transcription factor
Regulation mode: activator (repressor)
Genomes: Burkholderia xenovorans LB400 (1 genes); Burkholderia phymatum STM815 (2 genes)
Most common sites: CGCAGTCAGATTGACTCCG, AAGGGTTAAAACGACTACA, AGAAGTCAAATTGACTGCA, TGCAGTCAATTTGACTTCT, TGTAGTCGTTTTAACCCTT

Regulated gene orthologs, most conserved first:
- hmp (Flavohemoprotein (Hemoglobin-like protein) (Flavohemoglobin) (Nitric oxide dioxygenase) (EC 1.14.12.17)): 2 of 2 genomes (Bxe_B2333, Bphy_4026)
- norR (anaerobic nitric oxide reductase transcription regulator, Fis family): 1 of 2 genomes (Bphy_4025)

Regulog: NorR - Burkholderia
Biological process: Nitrosative stress response
Effector: Nitric oxide
Regulator family: Fis
